Pathway figure: Phenylpropanoid biosynthetic pathway
Paper: Inside and Beyond Color: Comparative Overview of Functional Quality of Tomato and Watermelon Fruits. Riadh Ilahy, et al. Front Plant Sci. 2019;10:769. PMC6585571, F4

Caption: Phenylpropanoid biosynthetic pathway. 4CL, 4 coumarate CoA ligase; C3’H, p-coumaroyl ester 3 hydroxylase; C4H, cinnamate 4 hydroxylase; CHS, chalcone synthase; COMT I, caffeic/5-hydroxyferulic acid O-methyltransferase; HCT, hydroxycinnamoyl transferase; HQT, hydroxycinnamoyl CoA:quinate hydroxycinnamoyl transferase; PAL, phenylalanine ammonia lyase.
